Organism: Homo sapiens
Source: CollecTRI2
Regulator class: other regulator or complex
Content: signed links from curated resources and from text mining of abstracts (ExTRI2); counts in brackets are statements of an increase or a decrease

Activated targets (2):
- CCN2 (cellular communication network factor 2): GOA; PMID 24296617
- EPO (erythropoietin): Pavlidis2021 (2 up, 0 down); PMID 24695083

Regulator: AGT (angiotensinogen)
